Organism: Homo sapiens
Assembly: Heterodimer

Components:
PIK3R1 (Phosphatidylinositol 3-kinase regulatory subunit alpha, UniProt P27986), 1 copy
PIK3CA (Phosphatidylinositol 4,5-bisphosphate 3-kinase catalytic subunit alpha isoform, UniProt P42336), 1 copy

EC: 2.7.1.153
Rhea reactions: RHEA:21292
PDB structures: 3hhm, 2rd0, 2v1y, 3hiz
ChEMBL targets: CHEMBL2111367
hu.MAP: huMAP3_05061.1
Evidence: physical interaction evidence used in manual assertion (ECO:0000353); intact:EBI-15805130
References: PMID 20379207, PMID 24587488

Complex: Phosphatidylinositol 3-kinase complex class IA, p110alpha/p85alpha
Complex Portal accession: CPX-2384

Uses 1-phosphatidyl-1D-myo-inositol 4,5-bisphosphate/PI(4,5)P2 (CHEBI:18348) as a substrate to generate the product 1-phosphatidyl-1D-myo-inositol 3,4,5-trisphosphate/PI(3,4,5)P3 (CHEBI:16618) which initiates major signaling pathways downstream. Performs a central role in cellular signaling, mediating responses to growth factors and extracellular stimuli. This variant is found to be ubiquitously expressed in human cells.

Properties: PI3Ks are divided into 3 classes based on sequence homology between catalytic subunits and substrate specificity. The class I PI3Ks are further subdivided into two subclasses based on their regulatory subunits, with class IA consisting of three catalytic subunits (p110alpha (PIK3CA), beta(PIK3CB), and delta(PIK3CD)) which associate as obligate heterodimers with one of five different regulatory subunits (p85alpha (PIK3R1), p55alpha(PIK3R1), p50alpha(PIK3R1), p85beta(PIK3R2), and p55gamma(PIK3R3)) collectively referred to as p85, while the class IB consists of a single catalytic subunit, p110gamma (PIK3CG), that can associate with either of two regulatory subunits, p87 (PIK3R6) and p101(PIK3R5). The regulatory subunit maintains the catalytic subunit in an inactive state. Once RTKs are activated, the regulatory subunit binds phosphorylated sites on these receptors via its SH2 domain, leading to activation of the catalytic subunit.

Gene Ontology: phosphatidylinositol 3-kinase complex, class IA (GO:0005943); 1-phosphatidylinositol-4-phosphate 3-kinase activity (GO:0035005)